Pathway figure: Estrogen regulates apoptosis signaling pathway of osteoclasts
Paper: Proteomic Analysis of Estrogen-Mediated Signal Transduction in Osteoclasts Formation. Qi Xiong, et al. Biomed Res Int. 2015;2015:596789. PMC4450280, F5
Automatic matches of the figure's words to Homo sapiens gene names (unchecked): CASP7, CASP6, CASP2, CASP3, JUN, MAPK10, CASP9, CASP1, CASP4, CASP10, BID, BAX, XIAP, CASP8, MAP2K4, BIRC5, APAF1, MAP3K1, FADD, TRADD, FAS, DIABLO, TRAF1, TRAF2, TRAF3

Caption: Estrogen regulates apoptosis signaling pathway of osteoclasts. Grey boxes indicate proteins not identified in our study; green boxes indicate downregulated proteins; red boxes indicate upregulated proteins.
